alpha-Mannosylglycerate (cpd08374) in ModelSEED biochemistry

formula C9H15O9, charge -1, mass 267.0; SMILES O=C([O-])[C@@H](CO)O[C@H]1O[C@H](CO)[C@@H](O)[C@H](O)[C@@H]1O; InChIKey DDXCFDOPXBPUJC-SAYMMRJXSA-M

Synonyms: (2R)-2-O-(alpha-D-mannosyl)-glycerate; (2R)-3-hydroxy-2-(alpha-D-mannopyranosyloxy)propanoate; 2(alpha-D-Mannosyl)-D-glycerate; 2(alpha-D-mannosyl)-D-glycerate; 2-(alpha-D-mannopyranosyl)-D-glycerate; 2-(alpha-D-mannosyl)-D-glycerate anion; 2-O-(alpha-D-mannopyranosyl)-D-glycerate; 2-O-(alpha-D-mannosyl)-D-glycerate

KEGG C11544; MetaCyc 2-O-ALPHA-MANNOSYL-D-GLYCERATE; ChEBI 57541; BiGG manglyc

Formed in:
- H2O + 2-(alpha-D-Mannosyl)-3-phosphoglycerate => Phosphate + alpha-Mannosylglycerate (rxn04037, EC 3.1.3.70)
- alpha-Mannosylglycerate [inside] <=> alpha-Mannosylglycerate [outside] (rxn08883)
- GDP-mannose + Glycerate <=> GDP + H+ + alpha-Mannosylglycerate (rxn16509, EC 2.4.1.269)
Consumed in:
- Phosphoenolpyruvate [inside] + alpha-Mannosylglycerate [outside] => Pyruvate [inside] + 2(alpha-D-Mannosyl-6-phosphate)-D-glycerate [inside] (rxn08882)
- H2O + alpha-Mannosylglycerate <=> Glycerate + alpha-D-Mannose (rxn45883, EC 3.2.1.M20)
- H+ [inside] + alpha-Mannosylglycerate [outside] + PTSH-PHOSPHORYLATED [inside] <=> 2(alpha-D-Mannosyl-6-phosphate)-D-glycerate [inside] + Protein-Histidines [inside] (rxn48132, EC 2.7.1.195)
- alpha-Mannosylglycerate [outside] + N(pros)-phospho-L-histidyl-[protein] [inside] <=> 2(alpha-D-Mannosyl-6-phosphate)-D-glycerate [inside] + L-histidyl-[protein] [inside] (rxn50170)
- H2O + alpha-Mannosylglycerate <=> D-Mannose + Glycerate (rxn54472)